Differential regulation of closely related R2R3-MYB transcription factors controls flavonol accumulation in different parts of the Arabidopsis thaliana seedling
Differential regulation of closely related R2R3-MYB transcription factors controls flavonol accumulation in different parts of the Arabidopsis thaliana seedling. Ralf Stracke, et al. Plant J. 2007 May;50(4):660-677. PMC1976380, F1

To make this figure more comprehensive, the results from this paper have been included. Enzymes are indicated by bold, capital letters. Regulatory proteins are given in gray boxes beside their target genes. Abbreviations are as follows: GPP, general phenylpropanoid pathway; PAL, phenylalanine ammonium lyase; C4H, cinnamate-4-hydroxylase; 4CL, 4-coumaroyl-CoA synthase; CHS, chalcone synthase; CHI, chalcone isomerase; F3H, flavanone 3-hydroxylase; FLS, flavonol synthase; F3′H, flavonoid 3′-hydroxylase; DFR, dihydroflavonol 4-reductase; F3GT, flavonol 3-O-glycosyltransferase; F7RT, flavonol 7-O-rhamnosyltransferase; FGT, flavonol glycosyltransferase; K, kaempferol; Q, quercetin; K 3-O-[glc-rha]-7-O-rha, kaempferol 3-O-[(rhamnosyl) glucoside]-7-O-rhamnoside; Q 3-O-[glc-rha]-7-O-rha, quercetin 3-O-[(rhamnosyl) glucoside]-7-O-rhamnoside; PFG, PRODUCTION OF FLAVONOL GLYCOSIDES. Note that the action of FLS is required for the biosynthesis of flavonols (light gray box) while DFR is necessary for the formation of anthocyanidins. Adapted from . The pathway leading to the formation of isorhamnetin is not illustrated.
